Glycan: (GlcNAc)2 (Man)4 (Asn)1
KEGG glycan G12176

## Properties
- Mass: 1055 (Asn)
- Composition: (GlcNAc)2 (Man)4 (Asn)1

## Cross-references
- CCSD
- :
- 1162
- 1389
- 7523
- 37749
- GlyTouCan:
- G34442SS
- JCGGDB:
- JCGG-STR019649
